Pathway figure: Involvement of Polyunsaturated Fatty Acids in Apoptosis Mechanisms and Their Implications in Cancer
Paper: The Involvement of Polyunsaturated Fatty Acids in Apoptosis Mechanisms and Their Implications in Cancer. Mayra Montecillo-Aguado, et al. Int J Mol Sci. 2023 Jul;24(14):11691. PMC10380946, F3
Text mining of the figure suggests these Homo sapiens genes: TRADD, TRAF2, BID, FADD, FAS, APAF1, ADORA1, BAX, BAD, ABO, ABCA1, XIAP, EGFR, MTOR

Caption: Molecular pathways of EPA-induced apoptosis in cancer models. (A) EPA can trigger intrinsic pathway activation through arresting the progression of the cell cycle, (1) upregulation of Raf/MAPK pathway, sustained activation of EGFR/p38 MAPK axis, (2) accumulation of cholesterol by inhibition of SREBP2 and ABCA1, (3) downregulation of survival pathways (ERK1/2/Akt/mTOR/NFkB), (4) generation of ROS, (5) intracellular Ca2+ accumulation, and (6) Bcl-2 suppression through the p53/miR-34a axis, wt-p53 accumulation, activation of ACS. (7) These signals promote mitochondrial depolarization, and cytochrome c and Smac/Diablo release to the cytosol, activation of caspases -9, -3, -7, cleavage PARP, and DNA fragmentation. (8) Also, EPA causes upregulation of Bax, Bak and ADORA1. (9) In contrast, EPA promote downregulation of Bcl-xL, Survivin and XIAP. (B) Regarding the extrinsic pathway, (10) EPA increased FAS surface expression, downregulate FLIP levels, and promote activation of caspase-8. (C) (11) Numerous studies demonstrate crosstalk between both pathways through caspase-8 cleaved that generates tBid, which can be oligomerized with Bax and that triggers MOMP. Moreover, (12) treatment with C20E through TNFR1 activate ASK1-MKK4/7-JNK/p38MAPK pathway, promoting the tBid. EPA: Eicosapentanoic acid. Raf: Rapidly accelerated fibrosarcoma. MAPK: Mitogen-activated protein kinase. EGFR: Epidermal growth factor receptor. SREBP2: Cholesterol biosynthesis inducer. ABCA1: Cholesterol efflux channel protein. ERK1/2: Extracellular signal-regulated protein kinases 1 and 2. Akt: Protein kinase B. mTOR: Mammalian target of rapamycin. NFkB: Nuclear factor κB. ROS: Reactive oxygen species. Bcl-2: B-cell lymphoma 2. p53: Tumor protein P53. miR-34a: MicroRNA 34a. wt-p53: Wild type Tumor protein P53. ACS: Acyl-CoA synthetase. PARP: Poly(ADP-ribose) polymerase. DNA: Deoxyribonucleic acid. Bax: Bcl-2 Associated X-protein. Bak: Bcl-2 homologous antagonist/killer. ADORA1: Adenosine A1 Receptor. Bcl-xL: B-cell lymphoma-extra-large. XIAP: X-linked inhibitor of apoptosis protein. FAS: Fas cell surface death receptor. FLIP: FLICE inhibitory protein. tBid: Truncated form of Bid. MOMP: Mitochondrial outer membrane permeabilization. C20E: 17,18-epoxyeicosanoic acid. TNFR1: TNF receptor superfamily member 1A. ASK1: Apoptosis signal-regulating kinase 1. MKK4/7: MAP2K4 mitogen-activated protein kinase kinase 4. JNK: c-Jun N-terminal kinase.
